# Kaur-16-en-18-al
KEGG compound C11873
Also called: (-)-Kaur-16-en-18-al; 4alpha-Kaur-16-en-18-al; Kaurenal; ent-Kaurenal; ent-Kaur-16-en-19-al

## Properties
- Formula: C20H30O
- Exact mass: 286.2297
- Mol weight: 286.45

## Reactions
- Kaur-16-en-18-ol + [Reduced NADPH---hemoprotein reductase] + Oxygen <=> Kaur-16-en-18-al + [Oxidized NADPH---hemoprotein reductase] + 2 H2O (R06292, EC 1.14.14.86)
- Kaur-16-en-18-al + [Reduced NADPH---hemoprotein reductase] + Oxygen <=> Kaur-16-en-18-oic acid + [Oxidized NADPH---hemoprotein reductase] + H2O (R06293, EC 1.14.14.86)

## Pathways
- Diterpenoid biosynthesis (map00904)
- Metabolic pathways (map01100)
- Biosynthesis of secondary metabolites (map01110)

## Modules
- Gibberellin A12 biosynthesis, plants, GAPP => GA12 (M00927)
- Gibberellin A1 biosynthesis, GGPP => GA1 (M00929)

## Classification
- Lipids > PR  Prenol lipids > PR01 Isoprenoids > PR0104 C20 isoprenoids (diterpenes) > PR010413 Kaurane and phyllocladane diterpenoids
- Phytochemical compounds > Terpenoids > Diterpenoids (C20) > Kaurenes

## Cross-references
- CAS: 14046-84-5
- PubChem: 14035
- NIKKAJI: J451.849G
